Automatic matches of the figure's words to Homo sapiens gene names (unchecked): FTH1, GPX4, ACSL4
Automatic matches of the figure's words to Mus musculus gene names (unchecked): Fth1, Gpx4, Acsl4

Caption: Mechanisms targeting ferroptosis inhibition in brain tissue through acupuncture treatment for experimental stroke. Note: The red pathway represents the iron metabolism mechanism, the yellow pathway signifies the lipid peroxidation mechanism, and the green pathway denotes the antioxidant mechanism. The green arrows and symbols highlight the markers of acupuncture targets
Paper: Experimental Evidence on Acupuncture Targeting Ferroptosis for Neurological Function Improvement in Cerebral Stroke: A Systematic Review and Meta‐Analysis. Wenyu Zhang, et al. Brain Behav. 2025 Aug;15(8). PMC12370861, F10
Pathway figure: Mechanisms targeting ferroptosis inhibition in brain tissue through acupuncture treatment for experimental stroke
